Operon: leuX
Organism: Escherichia coli K-12 MG1655
Source: RegulonDB 14.5
Location: 4496405-4496489, forward strand
Promoter sequences: the transcription start is the capital letter

Genes in order:
1. leuX (b4270): tRNA-Leu(CAA)

Transcription units:
- leuX, from promoter leuXp (sigma70), start -19 from leuX, sequence cgaggtgcgagcaagctggcgcttgcatggtggcgtgcgacaggtataatccacaacgttTtccgcatacctcttcagtgc; activated by Fis; repressed by ppGpp; ends at a mapped terminator. Weak evidence.
